Pathway figure: Complex role of prostaglandin E2-EP receptor signaling in wound healing
Paper: The complex role of prostaglandin E2-EP receptor signaling in wound healing. Kristy E. Gilman, et al. Am J Physiol Regul Integr Comp Physiol. 2021 Mar 1;320(3):R287-R296. PMC7988772, F1

Caption: EP receptor signaling and PGE2-mediated wound healing phenotypes. EP1 (blue) associates with Gq G protein, which activates phospholipase C (PLC), leading to cleavage of phosphatidylinositol 4,5-bisphosphate (PIP2), increasing intracellular levels of diacylglycerol (DAG) and inositol 1,4,5-trisphosphate (IP3). IP3 binding to IP3-gated calcium channels on the endoplasmic reticulum induces release of calcium into the cytosol, which acts in concert with DAG to activate protein kinase C (PKC), leading to phosphorylation of various proteins. EP1-regulated wound healing outputs are listed in the blue box. EP2 (yellow) and EP4 (red) activate two identical signaling pathways. First, Gs G protein activates adenylate cyclase (AC, orange), which increases intracellular adenosine 3′,5′-cyclic monophosphate (cAMP), activating protein kinase A (PKA), leading to phosphorylation of downstream targets including the transcription factor cAMP response element binding protein (CREB). The second pathway (green) occurs via β-arrestin/Src-induced EGFR transactivation. This activates IP3 kinase (IP3K) to phosphorylate PIP2 to become phosphatidylinositol 3,4,5-trisphosphate (PIP3), which recruits Akt to the plasma membrane to be phosphorylated and activated. Activated Akt phosphorylates various downstream targets and often induces NF-κB nuclear translocation. EP2-regulated wound healing outputs are listed in the yellow box. EP4-regulated wound healing outputs are listed in the red box. EP3 (purple) associates with the inhibitory G protein (Gi) blocking the activity of AC and reducing intracellular cAMP levels. EP3-regulated wound healing outputs are listed in the purple box. PGE2, prostaglandin E2.
